NCKAP1: innate immunity interactions
Curated in InnateDB. Organism: Homo sapiens.

ZNF511 interacts with NCKAP1 (physical association). anti tag coimmunoprecipitation, epithelial cell, embryonic kidney cell line, PMID 26186194